Target: ALDH16A1
Organism: Homo sapiens
Identifier: Q8IZ83
Protein name: Aldehyde dehydrogenase family 16 member A1

Regulation collected from pathway and interaction resources:
FOXP3 (Forkhead box protein P3) regulates transcription of ALDH16A1 [HTRIdb; PMID 20554955]
HIF1A (Hypoxia-inducible factor 1-alpha) regulates transcription of ALDH16A1 [HTRIdb; PMID 19828020]
Binding partners, no direction known: DERA [HINT, HuRI, IntAct; PMID 33961781, 35271311, 32296183]; DLGAP4 [HINT, HuRI; PMID 33961781]

Intercellular roles and location: intracellular